Candidate Homo sapiens genes, from OCR of the figure and alias matching: DGCR8, DROSHA, AGO2
Candidate Mus musculus genes, from OCR of the figure and alias matching: Dgcr8, Drosha, Ago2

Caption: The mechanism of exosomal miRNAs loading. In the nucleus, Pol-II enzyme transcribes primary miRNAs (pri-miRNA) from miRNA-related genes. DGCR8 and Drosha structure catalyzes pri-RNAs into pre-miRNAs form, which is transferred toward cytoplasm employing exportin-5 protein. At the cytoplasmic level, the pre-miRNAs are trimmed into double-stranded miRNAs through the Dicer complex action. Then Helices, a splicing enzyme, generates mature miRNAs which harbors single-stranded. In the final step, MVBs (exosomes) capture mature miRNAs via four possible mechanisms including: 3′ miRNA sequence-dependent pathway, nSMase2-dependent pathway, the miRNAISC-based pathway, and sumoylated hnRNPs-related pathway. Other biological materials are sorted into exosomes through endocytosis, Golgi apparatus, different protein complexes, and ESCRT machinery randomly or/and preferentially. Of note, after exosome maturation, MVB could back fuse with the PM in which decorate the mother cell PM with specific receptors (I). Another fate is that MVB combine to the PM and exports its cargoes to the ECM (pathway II). Scientists believe that MVB may select degradation pathway where it combine with lysosomes (pathway III) and its content is degraded. Different proteins such as Rab-GTPase and SNAREs contribute in intracellular MVB trafficking and fusion. Three possible mechanisms were proposed by which exosomes can alter target cell function, I: endocytotic pathway; II: ligand-receptor interaction; III: direct fusion
Paper: Tumor-derived extracellular vesicles: reliable tools for Cancer diagnosis and clinical applications. Reza Rahbarghazi, et al. Cell Commun Signal. 2019;17:73. PMC6617682, F1
Pathway figure: The mechanism of exosomal miRNAs loading
